Reaction: ethanol (MNXM1108092) + Fatty-Acyl-CoA (MNXM729262) = CoA (MNXM727276) + a fatty acid ethyl ester (MNXM97687)
Not balanced or not checked.

The same reaction in each source database:
- ModelSEED: Ethanol + Fatty-Acyl-CoA = CoA + Fatty-acid-ethyl-esters

Names: ethanol-long-chain acyl CoA acyltransferase; RXN-12639.c; RXN-12639.r; long-chain-alcohol O-fatty-acyltransferase
EC numbers: 2.3.1.75 (long-chain-alcohol O-fatty-acyltransferase)
Source identifiers: ModelSEED rxn23066, ModelSEED rxn37720
MetaNetX MNXR176472
